# Daphnoline
KEGG compound C09418

Properties
  Formula: C35H36N2O6
  Exact mass: 580.2573
  Mol weight: 580.67

Cross-references
  CAS: 479-36-7
  PubChem: 11609
  ChEBI: 4323
  KNApSAcK: C00001844
  J-GLOBAL: J6.157C
